3-methylquinoline degradation

Source: MetaCyc pathway diagram

Processes:
1. A + H2O + 3-methylquinoline => A(H2) + 3-methyl-2-oxo-1,2-dihydroquinoline
   catalysed by: quinoline 2-oxidoreductase (quinoline 2-oxidoreductase γ subunit, quinoline 2-oxidoreductase α subunit, quinoline 2-oxidoreductase β subunit)
2. 3-methyl-2-oxo-1,2-dihydroquinoline + H+ + NADH + O2 => NAD+ + 5,6-dihydrodiol-3-methyl-2-oxo-1,2-dihydroquinoline
   catalysed by: 2-oxo-1,2-dihydroquinoline 5,6 dioxygenase (needs or is activated by Fe2+) (inhibited by Cu2+)
3. 5,6-dihydrodiol-3-methyl-2-oxo-1,2-dihydroquinoline + NAD+ => NADH + H+ + 5,6-dihydroxy-3-methyl-2-oxo-1,2-dihydroquinoline
4. 5,6-dihydroxy-3-methyl-2-oxo-1,2-dihydroquinoline + O2 => H+ + 3-methyl-5-hydroxy-6-(3-carboxy-3-oxopropenyl)-1H-2-pyridon
5. 3-methyl-5-hydroxy-6-(3-carboxy-3-oxopropenyl)-1H-2-pyridon + H2O => 2-oxobut-3-enanoate + 2,5,6-trihydroxy-3-methylpyridine

Identifier: PWY-721
